GMP biosynthesis in Pyrococcus abyssi (strain GE5 / Orsay)

Class: Purine metabolism

Sub-pathway: GMP from XMP (L-Gln route)
Step 1 of 1: GMP synthase [glutamine-hydrolyzing] subunit A, gene guaAA (PYRAB08030), UniProt Q9V0I6, EC 6.3.5.2
  XMP + L-glutamine + ATP + H2O = GMP + L-glutamate + AMP + diphosphate + 2 H(+) [RHEA:11680]
  Evidence for the pathway: by sequence model
Step 1 of 1: GMP synthase [glutamine-hydrolyzing] subunit B, gene guaAB (PYRAB08020), UniProt Q9V0I7, EC 6.3.5.2
  XMP + L-glutamine + ATP + H2O = GMP + L-glutamate + AMP + diphosphate + 2 H(+) [RHEA:11680]
  Function: Catalyzes the synthesis of GMP from XMP.
